One subsystem of iECs_1301, a genome-scale metabolic model of Escherichia coli O157:H7 str. Sakai: 324 reactions and 239 genes (part 2 of 2).

168. L-alanyl-D-glutamate transport in via proton symport (periplasm)
   L-alanine-D-glutamate [periplasm] + H+ [periplasm] -> L-alanine-D-glutamate [cytosol] + H+ [cytosol]
   Genes: ECs2343 or ECs4368 or ECs5112 or ECs0734

169. KDO(2)-lipid IV A transport via ABC system (periplasm)
   ATP [cytosol] + H2O [cytosol] + KDO(2)-lipid IV(A) [cytosol] -> ADP [cytosol] + H+ [cytosol] + KDO(2)-lipid IV(A) [periplasm] + Phosphate [cytosol]
   Genes: ECs0997

170. Maltohexaose transport via ABC system (periplasm)
   ATP [cytosol] + H2O [cytosol] + Maltohexaose [periplasm] -> ADP [cytosol] + H+ [cytosol] + Maltohexaose [cytosol] + Phosphate [cytosol]
   Genes: ECs5017 and ECs5016 and ECs5015 and ECs5018

171. Maltopentaose transport via ABC system (periplasm)
   ATP [cytosol] + H2O [cytosol] + Maltopentaose [periplasm] -> ADP [cytosol] + H+ [cytosol] + Maltopentaose [cytosol] + Phosphate [cytosol]
   Genes: ECs5017 and ECs5016 and ECs5015 and ECs5018

172. L-alanyl-L-glutamate transport in via proton symport (periplasm)
   L-alanine-L-glutamate [periplasm] + H+ [periplasm] -> L-alanine-L-glutamate [cytosol] + H+ [cytosol]
   Genes: ECs2343 or ECs4368 or ECs5112 or ECs0734

173. Maltotriose transport via ABC system (periplasm), EC 3.6.3
   ATP [cytosol] + H2O [cytosol] + Maltotriose [periplasm] -> ADP [cytosol] + H+ [cytosol] + Maltotriose [cytosol] + Phosphate [cytosol]
   Genes: ECs5017 and ECs5016 and ECs5015 and ECs5018

174. Maltotetraose transport via ABC system (periplasm), EC 3.6.3
   ATP [cytosol] + H2O [cytosol] + Maltotetraose [periplasm] -> ADP [cytosol] + H+ [cytosol] + Maltotetraose [cytosol] + Phosphate [cytosol]
   Genes: ECs5017 and ECs5016 and ECs5015 and ECs5018

175. Maltose transport via ABC system (periplasm), EC 3.6.3.19
   ATP [cytosol] + H2O [cytosol] + Maltose [periplasm] -> ADP [cytosol] + H+ [cytosol] + Maltose [cytosol] + Phosphate [cytosol]
   Genes: ECs5017 and ECs5016 and ECs5015 and ECs5018

176. Maltose transport via PEP:Pyr PTS (periplasm)
   Maltose [periplasm] + Phosphoenolpyruvate [cytosol] -> Maltose 6'-phosphate [cytosol] + Pyruvate [cytosol]
   Genes: ECs3289 and ECs2329 and ECs3287 and ECs3288

177. Mannose-6-phosphate transport via phosphate antiport (periplasm)
   D-Mannose 6-phosphate [periplasm] + 2 Phosphate [cytosol] -> D-Mannose 6-phosphate [cytosol] + 2 Phosphate [periplasm]
   Genes: ECs4603

178. L-leucine transport via ABC system (periplasm)
   ATP [cytosol] + H2O [cytosol] + L-Leucine [periplasm] -> ADP [cytosol] + H+ [cytosol] + L-Leucine [cytosol] + Phosphate [cytosol]
   Genes: (ECs4301 and ECs4302 and ECs4304 and ECs4309 and ECs4303) or (ECs4301 and ECs4302 and ECs4304 and ECs4305 and ECs4303)

179. L-leucine reversible transport via proton symport (periplasm)
   H+ [periplasm] + L-Leucine [periplasm] <-> H+ [cytosol] + L-Leucine [cytosol]
   Genes: ECs0451

180. D-mannose transport via PEP:Pyr PTS (periplasm)
   D-Mannose [periplasm] + Phosphoenolpyruvate [cytosol] -> D-Mannose 6-phosphate [cytosol] + Pyruvate [cytosol]
   Genes: ECs2527 and ECs2528 and ECs2529 and ECs3287 and ECs3288

181. Lipoate transport via proton symport (periplasm)
   H+ [periplasm] + Lipoate [periplasm] -> H+ [cytosol] + Lipoate [cytosol]

182. L-methionine S-oxide transport via ABC system (periplasm)
   ATP [cytosol] + H2O [cytosol] + L-Methionine Sulfoxide [periplasm] -> ADP [cytosol] + H+ [cytosol] + L-Methionine Sulfoxide [cytosol] + Phosphate [cytosol]

183. L-methionine R-oxide transport via ABC system (periplasm)
   ATP [cytosol] + H2O [cytosol] + L-methionine-R-sulfoxide [periplasm] -> ADP [cytosol] + H+ [cytosol] + L-methionine-R-sulfoxide [cytosol] + Phosphate [cytosol]

184. Methanol reversible transport via diffusion (periplasm)
   Methanol [periplasm] <-> Methanol [cytosol]
   Genes: none (spontaneous)

185. D-methionine transport via ABC system (periplasm)
   ATP [cytosol] + H2O [cytosol] + D-Methionine [periplasm] -> ADP [cytosol] + H+ [cytosol] + D-Methionine [cytosol] + Phosphate [cytosol]
   Genes: ECs0200 and ECs0201 and ECs0199

186. L-methionine transport via ABC system (periplasm)
   ATP [cytosol] + H2O [cytosol] + L-Methionine [periplasm] -> ADP [cytosol] + H+ [cytosol] + L-Methionine [cytosol] + Phosphate [cytosol]
   Genes: ECs0200 and ECs0201 and ECs0199

187. Methanesulfonate transport via ABC system (periplasm)
   ATP [cytosol] + H2O [cytosol] + Methanesulfonate [periplasm] -> ADP [cytosol] + H+ [cytosol] + Methanesulfonate [cytosol] + Phosphate [cytosol]
   Genes: ECs1019 and ECs1016 and ECs1017

188. Nicotinic acid uptake (periplasm)
   Nicotinate [periplasm] -> Nicotinate [cytosol]

189. Mannitol transport via PEP:Pyr PTS (periplasm)
   D-Mannitol [periplasm] + Phosphoenolpyruvate [cytosol] -> D-Mannitol 1-phosphate [cytosol] + Pyruvate [cytosol]
   Genes: ECs4475 and ECs3287 and ECs3288

190. Manganese (Mn+2) transport in via proton symport (periplasm)
   H+ [periplasm] + Manganese [periplasm] -> H+ [cytosol] + Manganese [cytosol]
   Genes: ECs3271

191. NMN permease (periplasm)
   NMN [periplasm] -> NMN [cytosol]
   Genes: ECs0779

192. NMN transport via NMN glycohydrolase (periplasm), EC 3.2.2.14
   H2O [cytosol] + NMN [periplasm] -> H+ [cytosol] + Nicotinamide [cytosol] + Alpha-D-Ribose 5-phosphate [cytosol]

193. Orotate transport via proton symport (2 H) (periplasm)
   2 H+ [periplasm] + Orotate [periplasm] -> 2 H+ [cytosol] + Orotate [cytosol]
   Genes: ECs4408

194. Phosphatidate transport via ABC system (n-C12:0, periplasm)
   ATP [cytosol] + H2O [cytosol] + 1,2-didodecanoyl-sn-glycerol 3-phosphate [cytosol] -> ADP [cytosol] + H+ [cytosol] + 1,2-didodecanoyl-sn-glycerol 3-phosphate [periplasm] + Phosphate [cytosol]
   Genes: ECs0997

195. Phosphatidate transport via ABC system (n-C14:0, periplasm)
   ATP [cytosol] + H2O [cytosol] + 1,2-ditetradecanoyl-sn-glycerol 3-phosphate [cytosol] -> ADP [cytosol] + H+ [cytosol] + 1,2-ditetradecanoyl-sn-glycerol 3-phosphate [periplasm] + Phosphate [cytosol]
   Genes: ECs0997

196. Phosphatidate transport via ABC system (n-C14:1, periplasm)
   ATP [cytosol] + H2O [cytosol] + 1,2-ditetradec-7-enoyl-sn-glycerol 3-phosphate [cytosol] -> ADP [cytosol] + H+ [cytosol] + 1,2-ditetradec-7-enoyl-sn-glycerol 3-phosphate [periplasm] + Phosphate [cytosol]
   Genes: ECs0997

197. Phosphatidate transport via ABC system (n-C16:0, periplasm)
   ATP [cytosol] + H2O [cytosol] + 1,2-dihexadecanoyl-sn-glycerol 3-phosphate [cytosol] -> ADP [cytosol] + H+ [cytosol] + 1,2-dihexadecanoyl-sn-glycerol 3-phosphate [periplasm] + Phosphate [cytosol]
   Genes: ECs0997

198. Phosphatidate transport via ABC system (n-C16:1, periplasm)
   ATP [cytosol] + H2O [cytosol] + 1,2-dihexadec-9-enoyl-sn-glycerol 3-phosphate [cytosol] -> ADP [cytosol] + H+ [cytosol] + 1,2-dihexadec-9-enoyl-sn-glycerol 3-phosphate [periplasm] + Phosphate [cytosol]
   Genes: ECs0997

199. Phosphatidylglycerophosphate transport via ABC system (n-C12:0, periplasm)
   ATP [cytosol] + H2O [cytosol] + Phosphatidylglycerophosphate (didodecanoyl, n-C12:0) [cytosol] -> ADP [cytosol] + H+ [cytosol] + Phosphatidylglycerophosphate (didodecanoyl, n-C12:0) [periplasm] + Phosphate [cytosol]
   Genes: ECs0997

200. Phosphatidylglycerophosphate transport via ABC system (n-C14:0, periplasm)
   ATP [cytosol] + H2O [cytosol] + Phosphatidylglycerophosphate (ditetradecanoyl, n-C14:0) [cytosol] -> ADP [cytosol] + H+ [cytosol] + Phosphatidylglycerophosphate (ditetradecanoyl, n-C14:0) [periplasm] + Phosphate [cytosol]
   Genes: ECs0997

201. Phosphatidylglycerophosphate transport via ABC system (n-C14:1, periplasm)
   ATP [cytosol] + H2O [cytosol] + Phosphatidylglycerophosphate (ditetradec-7-enoyl, n-C14:1) [cytosol] -> ADP [cytosol] + H+ [cytosol] + Phosphatidylglycerophosphate (ditetradec-7-enoyl, n-C14:1) [periplasm] + Phosphate [cytosol]
   Genes: ECs0997

202. Phosphatidate transport via ABC system (n-C18:0, periplasm)
   ATP [cytosol] + H2O [cytosol] + 1,2-dioctadecanoyl-sn-glycerol 3-phosphate [cytosol] -> ADP [cytosol] + H+ [cytosol] + 1,2-dioctadecanoyl-sn-glycerol 3-phosphate [periplasm] + Phosphate [cytosol]
   Genes: ECs0997

203. Phosphatidylglycerophosphate transport via ABC system (n-C16:0, periplasm)
   ATP [cytosol] + H2O [cytosol] + Phosphatidylglycerophosphate (dihexadecanoyl, n-C16:0) [cytosol] -> ADP [cytosol] + H+ [cytosol] + Phosphatidylglycerophosphate (dihexadecanoyl, n-C16:0) [periplasm] + Phosphate [cytosol]
   Genes: ECs0997

204. Phosphatidate transport via ABC system (n-C18:1, periplasm)
   ATP [cytosol] + H2O [cytosol] + 1,2-dioctadec-11-enoyl-sn-glycerol 3-phosphate [cytosol] -> ADP [cytosol] + H+ [cytosol] + 1,2-dioctadec-11-enoyl-sn-glycerol 3-phosphate [periplasm] + Phosphate [cytosol]
   Genes: ECs0997

205. Phenylacetaldehyde reversible transport via proton symport (periplasm)
   H+ [periplasm] + Phenylacetaldehyde [periplasm] <-> H+ [cytosol] + Phenylacetaldehyde [cytosol]

206. Phosphatidylglycerophosphate transport via ABC system (n-C16:1, periplasm)
   ATP [cytosol] + H2O [cytosol] + Phosphatidylglycerophosphate (dihexadec-9-enoyl, n-C16:1) [cytosol] -> ADP [cytosol] + H+ [cytosol] + Phosphatidylglycerophosphate (dihexadec-9-enoyl, n-C16:1) [periplasm] + Phosphate [cytosol]
   Genes: ECs0997

207. Phosphatidylglycerophosphate transport via ABC system (n-C18:0, periplasm)
   ATP [cytosol] + H2O [cytosol] + Phosphatidylglycerophosphate (dioctadecanoyl, n-C18:0) [cytosol] -> ADP [cytosol] + H+ [cytosol] + Phosphatidylglycerophosphate (dioctadecanoyl, n-C18:0) [periplasm] + Phosphate [cytosol]
   Genes: ECs0997

208. Phosphatidylglycerophosphate transport via ABC system (n-C18:1, periplasm)
   ATP [cytosol] + H2O [cytosol] + Phosphatidylglycerophosphate (dioctadec-11-enoyl, n-C18:1) [cytosol] -> ADP [cytosol] + H+ [cytosol] + Phosphatidylglycerophosphate (dioctadec-11-enoyl, n-C18:1) [periplasm] + Phosphate [cytosol]
   Genes: ECs0997

209. Protoheme transport via ABC system (periplasm), EC 3.6.3.41
   ATP [cytosol] + H2O [cytosol] + Protoheme [cytosol] -> ADP [cytosol] + H+ [cytosol] + Protoheme [periplasm] + Phosphate [cytosol]
   Genes: ECs3090 and ECs3089 and ECs3088 and ECs3087 and ECs3086

210. L-phenylalanine reversible transport via proton symport (periplasm)
   H+ [periplasm] + L-Phenylalanine [periplasm] <-> H+ [cytosol] + L-Phenylalanine [cytosol]
   Genes: ECs2077 or ECs0116 or ECs0614

211. Phosphatidylethanolamine transport via ABC system (n-C12:0, periplasm)
   ATP [cytosol] + H2O [cytosol] + Phosphatidylethanolamine (didodecanoyl, n-C12:0) [cytosol] -> ADP [cytosol] + H+ [cytosol] + Phosphatidylethanolamine (didodecanoyl, n-C12:0) [periplasm] + Phosphate [cytosol]
   Genes: ECs0997

212. Phosphatidylethanolamine transport via ABC system (n-C14:0, periplasm)
   ATP [cytosol] + H2O [cytosol] + Phosphatidylethanolamine (ditetradecanoyl, n-C14:0) [cytosol] -> ADP [cytosol] + H+ [cytosol] + Phosphatidylethanolamine (ditetradecanoyl, n-C14:0) [periplasm] + Phosphate [cytosol]
   Genes: ECs0997

213. Phosphatidylethanolamine transport via ABC system (n-C14:1, periplasm)
   ATP [cytosol] + H2O [cytosol] + Phosphatidylethanolamine (ditetradec-7-enoyl, n-C14:1) [cytosol] -> ADP [cytosol] + H+ [cytosol] + Phosphatidylethanolamine (ditetradec-7-enoyl, n-C14:1) [periplasm] + Phosphate [cytosol]
   Genes: ECs0997

214. Phosphatidylethanolamine transport via ABC system (n-C16:0, periplasm)
   ATP [cytosol] + H2O [cytosol] + Phosphatidylethanolamine (dihexadecanoyl, n-C16:0) [cytosol] -> ADP [cytosol] + H+ [cytosol] + Phosphatidylethanolamine (dihexadecanoyl, n-C16:0) [periplasm] + Phosphate [cytosol]
   Genes: ECs0997

215. Phosphatidylethanolamine transport via ABC system (n-C16:1, periplasm)
   ATP [cytosol] + H2O [cytosol] + Phosphatidylethanolamine (dihexadec-9enoyl, n-C16:1) [cytosol] -> ADP [cytosol] + H+ [cytosol] + Phosphatidylethanolamine (dihexadec-9enoyl, n-C16:1) [periplasm] + Phosphate [cytosol]
   Genes: ECs0997

216. Phosphatidylethanolamine transport via ABC system (n-C18:0, periplasm)
   ATP [cytosol] + H2O [cytosol] + Phosphatidylethanolamine (dioctadecanoyl, n-C18:0) [cytosol] -> ADP [cytosol] + H+ [cytosol] + Phosphatidylethanolamine (dioctadecanoyl, n-C18:0) [periplasm] + Phosphate [cytosol]
   Genes: ECs0997

217. Phosphatidylethanolamine transport via ABC system (n-C18:1, periplasm)
   ATP [cytosol] + H2O [cytosol] + Phosphatidylethanolamine (dioctadec-11-enoyl, n-C18:1) [cytosol] -> ADP [cytosol] + H+ [cytosol] + Phosphatidylethanolamine (dioctadec-11-enoyl, n-C18:1) [periplasm] + Phosphate [cytosol]
   Genes: ECs0997

218. Phosphatidylglycerol transport via ABC system (n-C12:0, periplasm)
   ATP [cytosol] + H2O [cytosol] + Phosphatidylglycerol (didodecanoyl, n-C12:0) [cytosol] -> ADP [cytosol] + H+ [cytosol] + Phosphatidylglycerol (didodecanoyl, n-C12:0) [periplasm] + Phosphate [cytosol]
   Genes: ECs0997

219. Phosphatidylglycerol transport via ABC system (n-C14:0, periplasm)
   ATP [cytosol] + H2O [cytosol] + Phosphatidylglycerol (ditetradecanoyl, n-C14:0) [cytosol] -> ADP [cytosol] + H+ [cytosol] + Phosphatidylglycerol (ditetradecanoyl, n-C14:0) [periplasm] + Phosphate [cytosol]
   Genes: ECs0997

220. Phosphatidylglycerol transport via ABC system (n-C14:1, periplasm)
   ATP [cytosol] + H2O [cytosol] + Phosphatidylglycerol (ditetradec-7-enoyl, n-C14:1) [cytosol] -> ADP [cytosol] + H+ [cytosol] + Phosphatidylglycerol (ditetradec-7-enoyl, n-C14:1) [periplasm] + Phosphate [cytosol]
   Genes: ECs0997

221. Phosphatidylglycerol transport via ABC system (n-C16:0, periplasm)
   ATP [cytosol] + H2O [cytosol] + Phosphatidylglycerol (dihexadecanoyl, n-C16:0) [cytosol] -> ADP [cytosol] + H+ [cytosol] + Phosphatidylglycerol (dihexadecanoyl, n-C16:0) [periplasm] + Phosphate [cytosol]
   Genes: ECs0997

222. Phosphatidylglycerol transport via ABC system (n-C16:1, periplasm)
   ATP [cytosol] + H2O [cytosol] + Phosphatidylglycerol (dihexadec-9-enoyl, n-C16:1) [cytosol] -> ADP [cytosol] + H+ [cytosol] + Phosphatidylglycerol (dihexadec-9-enoyl, n-C16:1) [periplasm] + Phosphate [cytosol]
   Genes: ECs0997

223. Phosphatidylglycerol transport via ABC system (n-C18:0, periplasm)
   ATP [cytosol] + H2O [cytosol] + Phosphatidylglycerol (dioctadecanoyl, n-C18:0) [cytosol] -> ADP [cytosol] + H+ [cytosol] + Phosphatidylglycerol (dioctadecanoyl, n-C18:0) [periplasm] + Phosphate [cytosol]
   Genes: ECs0997

224. Phosphatidylglycerol transport via ABC system (n-C18:1, periplasm)
   ATP [cytosol] + H2O [cytosol] + Phosphatidylglycerol (dioctadec-11-enoyl, n-C18:1) [cytosol] -> ADP [cytosol] + H+ [cytosol] + Phosphatidylglycerol (dioctadec-11-enoyl, n-C18:1) [periplasm] + Phosphate [cytosol]
   Genes: ECs0997

225. L-Lyxose transport via proton symport (periplasm)
   H+ [periplasm] + L-Lyxose [periplasm] -> H+ [cytosol] + L-Lyxose [cytosol]
   Genes: rhaT

226. L-Prolinylglycine (Pro-Gly) transport via ABC system (periplasm)
   ATP [cytosol] + H2O [cytosol] + L-Prolinylglycine [periplasm] -> ADP [cytosol] + H+ [cytosol] + Phosphate [cytosol] + L-Prolinylglycine [cytosol]
   Genes: ECs4424 and ECs4423 and ECs4422 and ECs4421 and ECs4420

227. L-proline transport via ABC system (periplasm)
   ATP [cytosol] + H2O [cytosol] + L-Proline [periplasm] -> ADP [cytosol] + H+ [cytosol] + Phosphate [cytosol] + L-Proline [cytosol]
   Genes: ECs3540 and ECs3541 and ECs3542

228. L-proline reversible transport via proton symport (periplasm)
   H+ [periplasm] + L-Proline [periplasm] <-> H+ [cytosol] + L-Proline [cytosol]
   Genes: ECs5093

229. Na+/Proline-L symporter (periplasm)
   Sodium [periplasm] + L-Proline [periplasm] -> Sodium [cytosol] + L-Proline [cytosol]
   Genes: ECs1261

230. Psicoselysine transport via proton symport (periplasm)
   H+ [periplasm] + Psicoselysine [periplasm] -> H+ [cytosol] + Psicoselysine [cytosol]
   Genes: ECs4221

231. Pantothenate sodium symporter (periplasm)
   Sodium [periplasm] + (R)-Pantothenate [periplasm] -> Sodium [cytosol] + (R)-Pantothenate [cytosol]
   Genes: ECs4130

232. Propanal transport via channel (periplasm)
   Propanal [cytosol] <-> Propanal [periplasm]

233. Na+/Propionate symporter (periplasm)
   Sodium [periplasm] + Propionate (n-C3:0) [periplasm] -> Sodium [cytosol] + Propionate (n-C3:0) [cytosol]
   Genes: ECs1261

234. D-Malate transport via proton symport (2 H) (periplasm)
   2 H+ [periplasm] + D-Malate [periplasm] -> 2 H+ [cytosol] + D-Malate [cytosol]
   Genes: ECs4408

235. 3-phenylpropionate transport via proton symport, reversible (periplasm)
   H+ [periplasm] + Phenylpropanoate [periplasm] <-> H+ [cytosol] + Phenylpropanoate [cytosol]
   Genes: ECs3402

236. Putrescine transport via ABC system (periplasm), EC 3.6.3.31
   ATP [cytosol] + H2O [cytosol] + Putrescine [periplasm] -> ADP [cytosol] + H+ [cytosol] + Phosphate [cytosol] + Putrescine [cytosol]
   Genes: (ECs0934 and ECs0935 and ECs0936 and ECs0937) or (ECs1571 and ECs1570 and ECs1500 and ECs1499) or (ECs2044 and ECs2045 and ECs2046 and ECs2047)

237. Putrescine/ornithine antiporter (periplasm)
   Ornithine [cytosol] + Putrescine [periplasm] <-> Ornithine [periplasm] + Putrescine [cytosol]
   Genes: ECs0720

238. Arginine/ornithine antiporter (periplasm)
   L-Arginine [periplasm] + Ornithine [cytosol] <-> L-Arginine [cytosol] + Ornithine [periplasm]
   Genes: ECs2311

239. Arginine/agmatine antiport (periplasm)
   Agmatine [cytosol] + L-Arginine [periplasm] <-> Agmatine [periplasm] + L-Arginine [cytosol]
   Genes: ECs5097

240. L-arginine transport out via proton antiport (cytoplasm to periplasm)
   L-Arginine [cytosol] + H+ [periplasm] -> L-Arginine [periplasm] + H+ [cytosol]
   Genes: ECs3794

241. L-arginine transport via ABC system (periplasm), EC 3.6.3.21
   L-Arginine [periplasm] + ATP [cytosol] + H2O [cytosol] -> ADP [cytosol] + L-Arginine [cytosol] + H+ [cytosol] + Phosphate [cytosol]
   Genes: (ECs3194 and ECs3191 and ECs3190 and ECs3192) or (ECs0946 and ECs0943 and ECs0944 and ECs0947 and ECs0945)

242. Ornithine transport via ABC system (periplasm), EC 3.6.3.21
   ATP [cytosol] + H2O [cytosol] + Ornithine [periplasm] -> ADP [cytosol] + H+ [cytosol] + Ornithine [cytosol] + Phosphate [cytosol]
   Genes: ECs3194 and ECs3191 and ECs3190 and ECs3192

243. Putrescine transport in via proton symport
   H+ [periplasm] + Putrescine [periplasm] -> H+ [cytosol] + Putrescine [cytosol]
   Genes: ECs1873 or ECs0720

244. Pyridoxamine import
   Pyridoxamine [periplasm] -> Pyridoxamine [cytosol]

245. Pyridoxine import
   Pyridoxine [periplasm] -> Pyridoxine [cytosol]

246. Pyridoxal import
   Pyridoxal [periplasm] -> Pyridoxal [cytosol]

247. D-sorbitol transport via PEP:Pyr PTS (periplasm)
   Phosphoenolpyruvate [cytosol] + D-Sorbitol [periplasm] -> Pyruvate [cytosol] + D-Sorbitol 6-phosphate [cytosol]
   Genes: ECs3287 and ECs3288 and srlA and ECs3560 and srlE

248. L-serine reversible transport via proton symport (periplasm)
   H+ [periplasm] + L-Serine [periplasm] <-> H+ [cytosol] + L-Serine [cytosol]
   Genes: ECs3656 or ECs3996

249. L-serine via sodium symport (periplasm)
   Sodium [periplasm] + L-Serine [periplasm] -> Sodium [cytosol] + L-Serine [cytosol]
   Genes: ECs3971

250. Quinate transport (periplasm)
   Quinate [periplasm] <-> Quinate [cytosol]

251. Shikimate transport in via proton symport (periplasm)
   H+ [periplasm] + Shikimate [periplasm] -> H+ [cytosol] + Shikimate [cytosol]
   Genes: ECs2778

252. Sucrose transport via PEP:Pyr  (periplasm)
   Phosphoenolpyruvate [cytosol] + Sucrose [periplasm] -> Pyruvate [cytosol] + Sucrose 6-phosphate [cytosol]
   Genes: ECs3289 and ECs3300 and ECs3287 and ECs3288

253. Sulfoacetate transport via ABC system (periplasm)
   ATP [cytosol] + H2O [cytosol] + Sulfoacetate [periplasm] -> ADP [cytosol] + H+ [cytosol] + Phosphate [cytosol] + Sulfoacetate [cytosol]
   Genes: ECs1019 and ECs1016 and ECs1017

254. Thymidine transport in via proton symport (periplasm)
   H+ [periplasm] + Thymidine [periplasm] -> H+ [cytosol] + Thymidine [cytosol]
   Genes: ECs3272 or ECs3840

255. Thiamine transport via ABC system (periplasm)
   ATP [cytosol] + H2O [cytosol] + Thiamin [periplasm] -> ADP [cytosol] + H+ [cytosol] + Phosphate [cytosol] + Thiamin [cytosol]
   Genes: ECs0072 and ECs0071 and ECs0070

256. D-tartrate transport via proton symport (3 H) (periplasm)
   3 H+ [periplasm] + D-tartrate [periplasm] -> 3 H+ [cytosol] + D-tartrate [cytosol]
   Genes: ECs5105

257. Taurine transport via ABC system (periplasm), EC 3.6.3.36
   ATP [cytosol] + H2O [cytosol] + Taurine [periplasm] -> ADP [cytosol] + H+ [cytosol] + Phosphate [cytosol] + Taurine [cytosol]
   Genes: ECs0419 and ECs0420 and ECs0421

258. Thymine transport out via proton antiport (periplasm)
   H+ [periplasm] + Thymine [cytosol] -> H+ [cytosol] + Thymine [periplasm]

259. Thiol:disulfide reductase (DsbC)
   Protein disulfide isomerase II (oxidized) [periplasm] + Fused thiol:disulfide interchange protein (reduced) [cytosol] -> Protein disulfide isomerase II (reduced) [periplasm] + Fused thiol:disulfide interchange protein (oxidized) [cytosol]
   Genes: ECs3765 and ECs5117

260. Thiol:disulfide reductase (DsbG)
   Fused thiol:disulfide interchange protein (reduced) [cytosol] + Periplasmic disulfide isomerase/thiol-disulphide oxidase (oxidized) [periplasm] -> Fused thiol:disulfide interchange protein (oxidized) [cytosol] + Periplasmic disulfide isomerase/thiol-disulphide oxidase (reduced) [periplasm]
   Genes: ECs5117 and ECs0643

261. Trehalose transport via PEP:Pyr PTS (periplasm), EC 2.7.1.69
   Phosphoenolpyruvate [cytosol] + Trehalose [periplasm] -> Pyruvate [cytosol] + Alpha,alpha'-Trehalose 6-phosphate [cytosol]
   Genes: ECs3289 and ECs3287 and ECs3288 and ECs5217

262. L-tyrosine reversible transport via proton symport (periplasm)
   H+ [periplasm] + L-Tyrosine [periplasm] <-> H+ [cytosol] + L-Tyrosine [cytosol]
   Genes: ECs2077 or ECs2615 or ECs0116 or ECs0614

263. L-tryptophan reversible transport via proton symport (periplasm)
   H+ [periplasm] + L-Tryptophan [periplasm] <-> H+ [cytosol] + L-Tryptophan [cytosol]
   Genes: ECs4042 or ECs4646 or ECs2077 or ECs0116

264. D-ribose transport via ABC system (periplasm), EC 3.6.3.17
   ATP [cytosol] + H2O [cytosol] + D-Ribose [periplasm] -> ADP [cytosol] + H+ [cytosol] + Phosphate [cytosol] + D-Ribose [cytosol]
   Genes: (ECs5208 and ECs5205 and ECs5206 and ECs5207) or (ECs4691 and ECs4693 and ECs4692 and ECs4690)

265. Uracil transport in via proton symport (periplasm)
   H+ [periplasm] + Uracil [periplasm] -> H+ [cytosol] + Uracil [cytosol]
   Genes: ECs3359

266. Uracil transport in via proton symport (periplasm)
   H+ [periplasm] + Uracil [periplasm] <-> H+ [cytosol] + Uracil [cytosol]
   Genes: ECs1252

267. Urea transport via facilitate diffusion (periplasm)
   Urea [periplasm] <-> Urea [cytosol]
   Genes: ECs4852

268. Uridine transport in via proton symport (periplasm)
   H+ [periplasm] + Uridine [periplasm] -> H+ [cytosol] + Uridine [cytosol]
   Genes: ECs3272 or ECs3840

269. L-valine transport via ABC system (periplasm)
   ATP [cytosol] + H2O [cytosol] + L-Valine [periplasm] -> ADP [cytosol] + H+ [cytosol] + Phosphate [cytosol] + L-Valine [cytosol]
   Genes: ECs4301 and ECs4302 and ECs4304 and ECs4309 and ECs4303

270. L-valine reversible transport via proton symport (periplasm)
   H+ [periplasm] + L-Valine [periplasm] <-> H+ [cytosol] + L-Valine [cytosol]
   Genes: ECs0451 or (ECs3545 and ECs3544)

271. L-rhamnose transport via proton symport (periplasm)
   H+ [periplasm] + L-Rhamnose [periplasm] -> H+ [cytosol] + L-Rhamnose [cytosol]
   Genes: rhaT

272. Xanthine transport in via proton symport (periplasm)
   H+ [periplasm] + Xanthine [periplasm] -> H+ [cytosol] + Xanthine [cytosol]
   Genes: ECs4530 or ECs3755

273. Xanthine reversible transport (periplasm)
   Xanthine [periplasm] <-> Xanthine [cytosol]

274. D-xylose transport via ABC system (periplasm)
   ATP [cytosol] + H2O [cytosol] + D-Xylose [periplasm] -> ADP [cytosol] + H+ [cytosol] + Phosphate [cytosol] + D-Xylose [cytosol]
   Genes: ECs4449 and ECs4450 and ECs4451

275. D-xylose transport in via proton symport (periplasm)
   H+ [periplasm] + D-Xylose [periplasm] -> H+ [cytosol] + D-Xylose [cytosol]
   Genes: ECs5014

276. Hexanoate transport via proton symport, reversible (periplasm)
   H+ [periplasm] + Hexanoate (n-C6:0) [periplasm] <-> H+ [cytosol] + Hexanoate (n-C6:0) [cytosol]

277. 1-deoxy-d-xyluose transport
   1-deoxy-D-xylulose [periplasm] + H+ [periplasm] -> 1-deoxy-D-xylulose [cytosol] + H+ [cytosol]

278. 4-hydroxy-L-threonine transport
   4-Hydroxy-L-threonine [periplasm] + H+ [periplasm] <-> 4-Hydroxy-L-threonine [cytosol] + H+ [cytosol]
   Genes: ECs3996

279. N-Acetyl-D-galactosamine transport via PEP:Pyr PTS  (periplasm)
   N-Acetyl-D-galactosamine [periplasm] + Phosphoenolpyruvate [cytosol] -> N Acetyl D galactosamine 6 phosphate [cytosol] + Pyruvate [cytosol]
   Genes: ECs4011 and ECs4012 and ECs4013 and ECs4014 and ECs4015

280. L-arabinose transport via ABC system (periplasm), EC 3.6.3.17
   L-Arabinose [periplasm] + ATP [cytosol] + H2O [cytosol] -> ADP [cytosol] + L-Arabinose [cytosol] + H+ [cytosol] + Phosphate [cytosol]
   Genes: ECs2609 and ECs2608 and araH

281. L-arabinose transport via proton symport (periplasm)
   L-Arabinose [periplasm] + H+ [periplasm] <-> L-Arabinose [cytosol] + H+ [cytosol]
   Genes: ECs3698

282. L-arabinose transport via proton antiport (periplasm)
   L-Arabinose [cytosol] + H+ [periplasm] -> L-Arabinose [periplasm] + H+ [cytosol]
   Genes: ECs2135

283. Citrate transport out via proton antiport (periplasm)
   Citrate [cytosol] + H+ [periplasm] -> Citrate [periplasm] + H+ [cytosol]

284. Citrate transport via succinate antiport (periplasm)
   Citrate [periplasm] + Succinate [cytosol] -> Citrate [cytosol] + Succinate [periplasm]
   Genes: ECs0651

285. Succinate transport via proton symport (2 H) (periplasm)
   2 H+ [periplasm] + Succinate [periplasm] -> 2 H+ [cytosol] + Succinate [cytosol]
   Genes: ECs4408

286. Succinate:aspartate antiporter (periplasm)
   L-Aspartate [periplasm] + Succinate [cytosol] -> L-Aspartate [cytosol] + Succinate [periplasm]
   Genes: ECs5119 or ECs5105 or ECs0660 Closed in the default model.

287. Succintate transport via proton symport (3 H) (periplasm)
   3 H+ [periplasm] + Succinate [periplasm] -> 3 H+ [cytosol] + Succinate [cytosol]
   Genes: ECs5105 or ECs5119

288. Succinate transport out via proton antiport (periplasm)
   H+ [periplasm] + Succinate [cytosol] -> H+ [cytosol] + Succinate [periplasm]

289. Tartrate/succinate antiporter (periplasm)
   Succinate [cytosol] + L-tartrate [periplasm] <-> Succinate [periplasm] + L-tartrate [cytosol]
   Genes: ECs3946

290. Succinate:fumarate antiporter (periplasm)
   Fumarate [periplasm] + Succinate [cytosol] -> Fumarate [cytosol] + Succinate [periplasm]
   Genes: ECs5105 or ECs0660 or ECs5119 Closed in the default model.

291. Succinate:malate antiporter (periplasm)
   L-Malate [periplasm] + Succinate [cytosol] -> L-Malate [cytosol] + Succinate [periplasm]
   Genes: ECs5119 or ECs5105 or ECs0660 Closed in the default model.

292. L-malate transport out via proton antiport (periplasm)
   H+ [periplasm] + L-Malate [cytosol] -> H+ [cytosol] + L-Malate [periplasm]

293. Malate transport via proton symport (2 H) (periplasm)
   2 H+ [periplasm] + L-Malate [periplasm] -> 2 H+ [cytosol] + L-Malate [cytosol]
   Genes: ECs4408

294. Malate transport via proton symport (3 H) (periplasm)
   3 H+ [periplasm] + L-Malate [periplasm] -> 3 H+ [cytosol] + L-Malate [cytosol]
   Genes: ECs5105 or ECs5119

295. Succinate:D-tartrate antiporter (periplasm)
   Succinate [cytosol] + D-tartrate [periplasm] -> Succinate [periplasm] + D-tartrate [cytosol]
   Genes: ECs5105 Closed in the default model.

296. Lysine/Cadaverine antiporter (periplasm)
   1,5-Diaminopentane [cytosol] + H+ [periplasm] + L-Lysine [periplasm] -> 1,5-Diaminopentane [periplasm] + H+ [cytosol] + L-Lysine [cytosol]
   Genes: ECs5114

297. L-lysine transport out via proton antiport (cytoplasm to periplasm)
   H+ [periplasm] + L-Lysine [cytosol] -> H+ [cytosol] + L-Lysine [periplasm]
   Genes: ECs3794

298. L-lysine transport via ABC system (periplasm), EC 3.6.3.21
   ATP [cytosol] + H2O [cytosol] + L-Lysine [periplasm] -> ADP [cytosol] + H+ [cytosol] + L-Lysine [cytosol] + Phosphate [cytosol]
   Genes: ECs3194 and ECs3191 and ECs3190 and ECs3192

299. L-lysine transport in via proton symport (periplasm)
   H+ [periplasm] + L-Lysine [periplasm] -> H+ [cytosol] + L-Lysine [cytosol]
   Genes: ECs3048

300. D-carnitine transport via ABC system (periplasm)
   ATP [cytosol] + D-Carnitine [periplasm] + H2O [cytosol] -> ADP [cytosol] + D-Carnitine [cytosol] + H+ [cytosol] + Phosphate [cytosol]
   Genes: ECs3540 and ECs3541 and ECs3542

301. D-carnitine outward transport (H+ antiport)
   D-Carnitine [periplasm] + H+ [periplasm] <-> D-Carnitine [cytosol] + H+ [cytosol]
   Genes: ECs5093

302. L-carnitine/D-carnitine antiporter (periplasm)
   D-Carnitine [cytosol] + L-Carnitine [periplasm] -> D-Carnitine [periplasm] + L-Carnitine [cytosol]
   Genes: ECs0043

303. L-cysteine export via ABC system (cytoplasm to periplasm), EC 3.6.3.21
   ATP [cytosol] + L-Cysteine [cytosol] + H2O [cytosol] -> ADP [cytosol] + L-Cysteine [periplasm] + H+ [cytosol] + Phosphate [cytosol]
   Genes: ECs0971 and ECs0972

304. L-cysteine uptake via ABC system (periplasm), EC 3.6.3.21
   ATP [cytosol] + L-Cysteine [periplasm] + H2O [cytosol] -> ADP [cytosol] + L-Cysteine [cytosol] + H+ [cytosol] + Phosphate [cytosol]

305. L-cysteine export via facilitated transport
   L-Cysteine [cytosol] -> L-Cysteine [periplasm]
   Genes: ECs3444 or ECs2140

306. Formate transport via diffusion (cytoplasm to periplasm)
   Formate [cytosol] -> Formate [periplasm]
   Genes: ECs0987 or ECs3354

307. Formate transport via proton symport (uptake only, periplasm)
   Formate [periplasm] + H+ [periplasm] -> Formate [cytosol] + H+ [cytosol]
   Genes: ECs0987 or ECs3354

308. Glutathione export via ABC system (cytoplasm to periplasm)
   ATP [cytosol] + Reduced glutathione [cytosol] + H2O [cytosol] -> ADP [cytosol] + Reduced glutathione [periplasm] + H+ [cytosol] + Phosphate [cytosol]
   Genes: ECs0971 and ECs0972

309. Reduced glutathione via ABC system (periplasm)
   ATP [cytosol] + Reduced glutathione [periplasm] + H2O [cytosol] -> ADP [cytosol] + Reduced glutathione [cytosol] + H+ [cytosol] + Phosphate [cytosol]
   Genes: ECs0908 and ECs0909 and ECs0910 and ECs0911

310. Indole transport via proton symport, irreversible (periplasm)
   H+ [cytosol] + Indole [cytosol] -> H+ [periplasm] + Indole [periplasm]
   Genes: (ECs4137 and acrF) and ECs3923

311. Indole transport via proton symport, reversible (periplasm)
   H+ [periplasm] + Indole [periplasm] <-> H+ [cytosol] + Indole [cytosol]
   Genes: ECs4042

312. Lactose transport via proton aniport (periplasm)
   H+ [periplasm] + Lactose [cytosol] -> H+ [cytosol] + Lactose [periplasm]
   Genes: ECs3062 or ECs2135

313. Lactose transport via proton symport (periplasm)
   H+ [periplasm] + Lactose [periplasm] <-> H+ [cytosol] + Lactose [cytosol]
   Genes: ECs0396

314. Melibiose transport in via symport (periplasm)
   H+ [periplasm] + Melibiose [periplasm] -> H+ [cytosol] + Melibiose [cytosol]
   Genes: ECs5102

315. Melibiose transport in via antiport (periplasm)
   H+ [periplasm] + Melibiose [cytosol] -> H+ [cytosol] + Melibiose [periplasm]
   Genes: ECs2135

316. Spermidine transport via ABC system (periplasm), EC 3.6.3.31
   ATP [cytosol] + H2O [cytosol] + Spermidine [periplasm] -> ADP [cytosol] + H+ [cytosol] + Phosphate [cytosol] + Spermidine [cytosol]
   Genes: (ECs1571 and ECs1570 and ECs1500 and ECs1499) or (ECs2044 and ECs2045 and ECs2046 and ECs2047)

317. Spermidine transport out via proton antiport (periplasm)
   H+ [periplasm] + Spermidine [cytosol] -> H+ [cytosol] + Spermidine [periplasm]
   Genes: ECs2305 and ECs2306

318. L-threonine transport via ABC system (periplasm)
   ATP [cytosol] + H2O [cytosol] + L-Threonine [periplasm] -> ADP [cytosol] + H+ [cytosol] + Phosphate [cytosol] + L-Threonine [cytosol]
   Genes: ECs4301 and ECs4302 and ECs4304 and ECs4309 and ECs4303

319. L-threonine efflux transport via proton antiport (periplasm)
   H+ [periplasm] + L-Threonine [cytosol] -> H+ [cytosol] + L-Threonine [periplasm]
   Genes: ECs0891 or ECs4753

320. L-threonine reversible transport via proton symport (periplasm)
   H+ [periplasm] + L-Threonine [periplasm] <-> H+ [cytosol] + L-Threonine [cytosol]
   Genes: ECs3996

321. L-threonine  via sodium symport (periplasm)
   Sodium [periplasm] + L-Threonine [periplasm] -> Sodium [cytosol] + L-Threonine [cytosol]
   Genes: ECs3971

322. D-arabinose transport via proton antiport (periplasm)
   D Arabinose [cytosol] + H+ [periplasm] -> D Arabinose [periplasm] + H+ [cytosol]
   Genes: ECs2135

323. D-arabinose transport via proton symport (periplasm)
   D Arabinose [periplasm] + H+ [periplasm] <-> D Arabinose [cytosol] + H+ [cytosol]
   Genes: ECs3698

324. D-arabinose transport via ABC system (periplasm)
   D Arabinose [periplasm] + ATP [cytosol] + H2O [cytosol] -> ADP [cytosol] + D Arabinose [cytosol] + H+ [cytosol] + Phosphate [cytosol]
   Genes: ECs2609 and ECs2608 and araH

Subsystem: Transport, Inner Membrane